# Preguanitoxin + Oxygen + NADPH + H+ <=> Preguanitoxin N-oxide + NADP+ + H2O
KEGG reaction R13742

## Equation
Preguanitoxin + Oxygen + NADPH + H+ <=> Preguanitoxin N-oxide + NADP+ + H2O

## Substrate-product pairs
  Preguanitoxin / Preguanitoxin N-oxide (RC03615)

## Pathways
  Biosynthesis of various other secondary metabolites (map00997)
  Metabolic pathways (map01100)
  Biosynthesis of secondary metabolites (map01110)

## Modules
  Guanitoxin biosynthesis, arginine => guanitoxin (M01067)

## Enzymes
  (EC 1.14.13.-)

## Orthologs
  preguanitoxin N-hydroxylase (gntA, K29195)

## Comment
  N-hydroxylase

## References
  Lima ST et al. Biosynthesis of Guanitoxin Enables Global Environmental Detection in Freshwater Cyanobacteria. J Am Chem Soc 144:9372-9379 (2022) PMID:35583956
